Rps19bp1 (MGI:MGI:1913788)
GO-CAM causal activity model. Organism: Mus musculus.

Annotated activities:
- Rps19bp1 has no recorded biological process [no data found: GO_REF:0000015]
- Rps19bp1 has protein binding [physical interaction: PMID 16289379]
Other statements:
- Rps19bp1 (located in nucleolus) [direct assay: PMID 16289379]